Type: synthetic organic

Targets:
GPBA receptor [GPBAR1] (agonist; pEC50 8.2; human; PMID 34406006)
GPBA receptor [Gpbar1] (agonist; pEC50 6.0; mouse; PMID 34406006)

Ligand: compound 11d [PMID: 34406006]